Palmitoyltransferase ZDHHC18 (gene ZDHHC18, UniProt Q9NUE0, HMDBP12018, locus 1p36.11); also called Zinc finger DHHC domain-containing protein 18, DHHC-18

Organism: Homo sapiens
EC: 2.3.1.225
Specific function: Has palmitoyltransferase activity towards HRAS and LCK (By similarity).

Reactions
Palmityl-CoA+protein-cysteine = S-palmitoyl protein + Coenzyme A (experimental data)

Associated metabolites
Palmityl-CoA; Coenzyme A

Gene Ontology
Biological process: cellular protein localization
Cellular component: integral to membrane
Molecular function: metal ion binding; zinc ion binding; palmitoyltransferase activity